Curated chemical-gene interactions, Comparative Toxicogenomics Database
Organism: organism not stated

The compound results in increased expression of mRNA:
- CAPN1 (PMID 32003113)

The compound results in increased expression of protein:
- CAPN1 (PMID 32003113)

Interactions in context:
- the compound inhibits the reaction [LGALS3 protein results in decreased expression of ATG5 protein] (PMID 32003113)
- the compound inhibits the reaction [LGALS3 protein results in decreased expression of BCL2 protein] (PMID 32003113)
- the compound inhibits the reaction [LGALS3 protein results in decreased expression of BECN1 protein] (PMID 32003113)
- HNF1A protein mutant form results in increased susceptibility to the compound (PMID 21784843)
- ursodoxicoltaurine inhibits the reaction [HNF1A protein mutant form results in increased susceptibility to the compound] (PMID 21784843)
- the compound inhibits the reaction [LGALS3 protein results in decreased expression of PDCD6IP protein] (PMID 32003113)

Compound: cyclopiazonic acid (MeSH C000543)
